RHEA:74879: (E)-4-coumarate + S-adenosyl-L-methionine = (E)-4-coumaric acid methyl ester + S-adenosyl-L-homocysteine

Left side:
- (E)-4-coumarate [trans-4-coumarate]: CHEBI:12876; formula C9H7O3, charge -1; SMILES O=C([O-])/C=C/c1ccc(O)cc1
- S-adenosyl-L-methionine [S-adenosyl-L-methionine zwitterion]: CHEBI:59789; formula C15H23N6O5S, charge 1; SMILES C[S+](CC[C@H]([NH3+])C(=O)[O-])C[C@H]1O[C@@H](n2cnc3c(N)ncnc32)[C@H](O)[C@@H]1O
Right side:
- (E)-4-coumaric acid methyl ester: CHEBI:194094; formula C10H10O3, charge 0; SMILES COC(=O)/C=C/c1ccc(O)cc1
- S-adenosyl-L-homocysteine [S-adenosyl-L-homocysteine zwitterion]: CHEBI:57856; formula C14H20N6O5S, charge 0; SMILES Nc1ncnc2c1ncn2[C@@H]1O[C@H](CSCC[C@H]([NH3+])C(=O)[O-])[C@@H](O)[C@H]1O
Reaction SMILES (left to right): O=C([O-])/C=C/C1=CC=C(O)C=C1.C[S+](CC[C@H]([NH3+])C(=O)[O-])C[C@H]1O[C@@H](N2C=NC3=C2N=CN=C3N)[C@H](O)[C@@H]1O>>COC(=O)/C=C/C1=CC=C(O)C=C1.NC1=NC=NC2=C1N=CN2[C@@H]1O[C@H](CSCC[C@H]([NH3+])C(=O)[O-])[C@@H](O)[C@H]1O
Status: approved, chemically balanced.

Literature: PMID:17951447
